STM_v1_0: Membrane Lipid Metabolism
Organism: Salmonella enterica subsp. enterica serovar Typhimurium str. LT2
41 reactions and 14 genes.

reaction | equation | compartment | EC | gene rule | PMID
ACOAD8f: Acyl-CoA dehydrogenase (octadecanoyl-CoA) | Flavin adenine dinucleotide oxidized + Stearoyl-CoA (n-C18:0CoA) ⇌ Flavin adenine dinucleotide reduced + Trans-Octadec-2-enoyl-CoA | cytosol | - | yafH | -
ECOAH8: 3-hydroxyacyl-CoA dehydratase (3-hydroxyoctadecanoyl-CoA) | (S)-3-Hydroxyoctadecanoyl-CoA ⇌ H2O + Trans-Octadec-2-enoyl-CoA | cytosol | 4.2.1.134, 4.2.1.17 | fadB or yfcX | -
ECOAH1: 3-hydroxyacyl-CoA dehydratase (3-hydroxybutanoyl-CoA) | (S)-3-Hydroxybutanoyl-CoA ⇌ Crotonoyl-CoA + H2O | cytosol | 4.2.1.150, 4.2.1.17, 4.2.1.55 | fadB or yfcX | -
ACOAD1f: Acyl-CoA dehydrogenase (butanoyl-CoA) | Butanoyl-CoA + Flavin adenine dinucleotide oxidized ⇌ Crotonoyl-CoA + Flavin adenine dinucleotide reduced | cytosol | 1.3.99.3, 1.3.8.1, 1.3.99.-, 1.3.3.6, 1.3.8.7 | yafH | -
ECOAH2: 3-hydroxyacyl-CoA dehydratase (3-hydroxyhexanoyl-CoA) | (S)-3-Hydroxyhexanoyl-CoA ⇌ H2O + Trans-Hex-2-enoyl-CoA | cytosol | 4.2.1.17, 4.2.1.74 | fadB or yfcX | -
ACOAD2f: Acyl-CoA dehydrogenase (hexanoyl-CoA) | Flavin adenine dinucleotide oxidized + Hexanoyl-CoA (n-C6:0CoA) ⇌ Flavin adenine dinucleotide reduced + Trans-Hex-2-enoyl-CoA | cytosol | 1.3.99.3 | yafH | -
ECOAH3: 3-hydroxyacyl-CoA dehydratase (3-hydroxyoctanoyl-CoA) | (S)-3-Hydroxyoctanoyl-CoA ⇌ H2O + Trans-Oct-2-enoyl-CoA | cytosol | 4.2.1.17, 4.2.1.74 | yfcX or fadB | -
ACOAD3f: Acyl-CoA dehydrogenase (octanoyl-CoA) | Flavin adenine dinucleotide oxidized + Octanoyl-CoA (n-C8:0CoA) ⇌ Flavin adenine dinucleotide reduced + Trans-Oct-2-enoyl-CoA | cytosol | 1.3.99.3, 1.3.99.-, 1.3.3.6, 1.3.8.8, 1.3.8.7 | yafH | -
ECOAH4: 3-hydroxyacyl-CoA dehydratase (3-hydroxydecanoyl-CoA) | (S)-3-Hydroxydecanoyl-CoA ⇌ Trans-Dec-2-enoyl-CoA + H2O | cytosol | 4.2.1.17, 4.2.1.74 | fadB or yfcX | -
ACOAD4f: Acyl-CoA dehydrogenase (decanoyl-CoA) | Decanoyl-CoA (n-C10:0CoA) + Flavin adenine dinucleotide oxidized ⇌ Trans-Dec-2-enoyl-CoA + Flavin adenine dinucleotide reduced | cytosol | 1.3.99.3 | yafH | -
ECOAH5: 3-hydroxyacyl-CoA dehydratase (3-hydroxydodecanoyl-CoA) | (S)-3-Hydroxydodecanoyl-CoA ⇌ Trans-Dodec-2-enoyl-CoA + H2O | cytosol | 4.2.1.17, 4.2.1.74 | fadB or yfcX | -
ACOAD5f: Acyl-CoA dehydrogenase (dodecanoyl-CoA) | Dodecanoyl-CoA (n-C12:0CoA) + Flavin adenine dinucleotide oxidized ⇌ Trans-Dodec-2-enoyl-CoA + Flavin adenine dinucleotide reduced | cytosol | 1.3.99.3, 1.3.99.-, 1.3.3.6, 1.3.8.8, 1.3.8.7 | yafH | -
ECOAH6: 3-hydroxyacyl-CoA dehydratase (3-hydroxytetradecanoyl-CoA) | (S)-3-Hydroxytetradecanoyl-CoA ⇌ H2O + Trans-Tetradec-2-enoyl-CoA | cytosol | 4.2.1.17, 4.2.1.74 | fadB or yfcX | -
ACOAD6f: Acyl-CoA dehydrogenase (tetradecanoyl-CoA) | Flavin adenine dinucleotide oxidized + Tetradecanoyl-CoA (n-C14:0CoA) ⇌ Flavin adenine dinucleotide reduced + Trans-Tetradec-2-enoyl-CoA | cytosol | 1.3.99.3, 1.3.8.9, 1.3.99.-, 1.3.3.6, 1.3.8.8, 1.3.8.7 | yafH | -
ECOAH7: 3-hydroxyacyl-CoA dehydratase (3-hydroxyhexadecanoyl-CoA) | (S)-3-Hydroxyhexadecanoyl-CoA ⇌ H2O + Trans-Hexadec-2-enoyl-CoA | cytosol | 4.2.1.17, 4.2.1.74 | fadB or yfcX | -
ACOAD7f: Acyl-CoA dehydrogenase (hexadecanoyl-CoA) | Flavin adenine dinucleotide oxidized + Palmitoyl-CoA (n-C16:0CoA) ⇌ Flavin adenine dinucleotide reduced + Trans-Hexadec-2-enoyl-CoA | cytosol | 1.3.99.3, 1.3.8.9, 1.3.99.-, 1.3.3.6, 1.3.8.8, 1.3.8.7 | yafH | -
HACD1i: 3-hydroxyacyl-CoA dehydrogenase (acetoacetyl-CoA) | (S)-3-Hydroxybutanoyl-CoA + Nicotinamide adenine dinucleotide → Acetoacetyl-CoA + H+ + Nicotinamide adenine dinucleotide - reduced | cytosol | 1.1.1.35 | fadB or yfcX | -
KAT1: 3-ketoacyl-CoA thiolase | Acetoacetyl-CoA + Coenzyme A → 2 Acetyl-CoA | cytosol | 2.3.1.9 | yfcY or fadA | -
ACCOAC: Acetyl-CoA carboxylase | Acetyl-CoA + ATP + Bicarbonate → ADP + H+ + Malonyl CoA + Phosphate | cytosol | 6.4.1.2 | accA and accD and accB and accC | -
MCOATA: Malonyl-CoA-ACP transacylase | Acyl carrier protein + Malonyl CoA ⇌ Coenzyme A + Malonyl-[acyl-carrier protein] | cytosol | 2.3.1.85, 2.3.1.86, 2.3.1.0, 2.3.1.39, 2.3.1.- | acpP and fabD | -
KAS14: Beta-ketoacyl-ACP synthase | Acetyl-ACP + H+ + Malonyl-[acyl-carrier protein] → Acyl carrier protein + Acetoacetyl-ACP + CO2 | cytosol | 2.3.1.180, 2.3.1.85, 2.3.1.86, 2.3.1.179, 2.3.1.-, 2.3.1.41 | fabB or fabF | -
ACOATA: Acetyl-CoA ACP transacylase | Acyl carrier protein + Acetyl-CoA ⇌ Acetyl-ACP + Coenzyme A | cytosol | 2.3.1.180, 2.3.1.85, 2.3.1.86, 2.3.1.179, 2.3.1.-, 2.3.1.38, 2.3.1.41 | acpP and fabH | -
KAS15: Beta-ketoacyl-ACP synthase (2) | Acetyl-CoA + H+ + Malonyl-[acyl-carrier protein] → Acetoacetyl-ACP + CO2 + Coenzyme A | cytosol | 2.3.1.180 | fabH | -
MACPD: Malonyl-ACP decarboxylase | H+ + Malonyl-[acyl-carrier protein] → Acetyl-ACP + CO2 | cytosol | 4.1.1.87 | fabB | -
HACD2i: 3-hydroxyacyl-CoA dehydrogenase (3-oxohexanoyl-CoA) | (S)-3-Hydroxyhexanoyl-CoA + Nicotinamide adenine dinucleotide → 3-Oxohexanoyl-CoA + H+ + Nicotinamide adenine dinucleotide - reduced | cytosol | 1.1.1.35, 1.1.1.211 | fadB or yfcX | -
ACACT11: 3-ketoacyl-CoA thiolase | 3-Oxohexanoyl-CoA + Coenzyme A → Acetyl-CoA + Butanoyl-CoA | cytosol | - | fadA or yfcY | -
HACD3i: 3-hydroxyacyl-CoA dehydrogenase (3-oxooctanoyl-CoA) | (S)-3-Hydroxyoctanoyl-CoA + Nicotinamide adenine dinucleotide → 3-Oxooctanoyl-CoA + H+ + Nicotinamide adenine dinucleotide - reduced | cytosol | 1.1.1.35, 1.1.1.211 | yfcX or fadB | -
ACACT8: 3-ketoacyl-CoA thiolase | 3-Oxooctanoyl-CoA + Coenzyme A → Acetyl-CoA + Hexanoyl-CoA (n-C6:0CoA) | cytosol | - | yfcY or fadA | -
HACD4i: 3-hydroxyacyl-CoA dehydrogenase (3-oxodecanoyl-CoA) | (S)-3-Hydroxydecanoyl-CoA + Nicotinamide adenine dinucleotide → 3-Oxodecanoyl-CoA + H+ + Nicotinamide adenine dinucleotide - reduced | cytosol | 1.1.1.35, 1.1.1.211 | fadB or yfcX | -
ACACT13: 3-ketoacyl-CoA thiolase | 3-Oxodecanoyl-CoA + Coenzyme A → Acetyl-CoA + Octanoyl-CoA (n-C8:0CoA) | cytosol | - | yfcY or fadA | -
HACD5i: 3-hydroxyacyl-CoA dehydrogenase (3-oxododecanoyl-CoA) | (S)-3-Hydroxydodecanoyl-CoA + Nicotinamide adenine dinucleotide → 3-Oxododecanoyl-CoA + H+ + Nicotinamide adenine dinucleotide - reduced | cytosol | 1.1.1.35, 1.1.1.211 | fadB or yfcX | -
ACACT10: 3-ketoacyl-CoA thiolase | 3-Oxododecanoyl-CoA + Coenzyme A → Acetyl-CoA + Decanoyl-CoA (n-C10:0CoA) | cytosol | - | yfcY or fadA | -
HACD6i: 3-hydroxyacyl-CoA dehydrogenase (3-oxotetradecanoyl-CoA) | (S)-3-Hydroxytetradecanoyl-CoA + Nicotinamide adenine dinucleotide → 3-Oxotetradecanoyl-CoA + H+ + Nicotinamide adenine dinucleotide - reduced | cytosol | 1.1.1.35, 1.1.1.211 | fadB or yfcX | -
ACACT9: 3-ketoacyl-CoA thiolase | 3-Oxotetradecanoyl-CoA + Coenzyme A → Acetyl-CoA + Dodecanoyl-CoA (n-C12:0CoA) | cytosol | - | fadA or yfcY | -
HACD7i: 3-hydroxyacyl-CoA dehydrogenase (3-oxohexadecanoyl-CoA) | (S)-3-Hydroxyhexadecanoyl-CoA + Nicotinamide adenine dinucleotide → 3-Oxohexadecanoyl-CoA + H+ + Nicotinamide adenine dinucleotide - reduced | cytosol | 1.1.1.35, 1.1.1.211 | fadB or yfcX | -
ACACT12: 3-ketoacyl-CoA thiolase | 3-Oxohexadecanoyl-CoA + Coenzyme A → Acetyl-CoA + Tetradecanoyl-CoA (n-C14:0CoA) | cytosol | - | fadA or yfcY | -
HACD8i: 3-hydroxyacyl-CoA dehydrogenase (3-oxooctadecanoyl-CoA) | (S)-3-Hydroxyoctadecanoyl-CoA + Nicotinamide adenine dinucleotide → 3-Oxooctadecanoyl-CoA + H+ + Nicotinamide adenine dinucleotide - reduced | cytosol | 1.1.1.35 | fadB or yfcX | -
ACACT8r: Acetyl-CoA acyltransferase (hexadecanoyl-CoA), (r) | 3-Oxooctadecanoyl-CoA + Coenzyme A → Acetyl-CoA + Palmitoyl-CoA (n-C16:0CoA) | cytosol | - | fadA or yfcY | -
CTECOAI7: 3-cis-2-trans-enoyl-CoA isomerase | Hexadecenoyl-CoA (n-C16:1CoA) → Trans-Hexadec-2-enoyl-CoA | cytosol | 5.3.3.8 | fadB | -
CTECOAI8: 3-cis-2-trans-enoyl-CoA isomerase | Octadecenoyl-CoA (n-C18:1CoA) → Trans-Octadec-2-enoyl-CoA | cytosol | 5.3.3.8 | fadB | -
CTECOAI6: 3-cis-2-trans-enoyl-CoA isomerase | Tetradecenoyl-CoA (n-C14:1CoA) → Trans-Tetradec-2-enoyl-CoA | cytosol | 5.3.3.8 | fadB | -

Genes: accA, accD, accB, accC, yafH, acpP, fabH, fadB, yfcX, fabB, fabF, yfcY, fadA, fabD